AVPI1 (Homo sapiens): relations recorded in Comparative Toxicogenomics Database
Pathway Commons computed the links between genes from records about chemicals. Many just mean that two genes share a chemical or a treatment in the cited papers.

AVPI1 has its expression controlled by TGFB1 [PMID 30165855].
AVPI1 is affected by 17beta-estradiol [PMID 20660070, 30165855]; 2,2',5,5'-tetrachlorobiphenyl [PMID 36804509]; 8-Br-cAMP [PMID 22079614]; N-methyl-4-phenylpyridinium [PMID 22776087, 24810058]; Zinc deficiency [PMID 18593933]; aflatoxin [PMID 34561900]; aristolochic acid A [PMID 33212167]; atrazine [PMID 18461179]; benzene [PMID 19162166]; benzo[a]pyrene [PMID 27901495]; bisphenol A [PMID 25047013, 25181051, 30903817, 32156529, 38074096]; butanal [PMID 26079696]; cadmium atom [PMID 21120746]; chloropicrin [PMID 26352163]; cisplatin [PMID 19561079, 21858171, 27594783]; cobalt dichloride [PMID 19376846]; copper(II) sulfate [PMID 19549813]; cyclosporin A [PMID 20106945, 25562108]; ethyl methanesulfonate [PMID 23649840]; methyl methanesulfonate [PMID 23649840]; niclosamide [PMID 36318118]; paracetamol [PMID 21420995]; phenobarbital [PMID 19159669]; piroxicam; progesterone [PMID 20660070].
AVPI1 is affected by silicon dioxide [PMID 25895662]; temozolomide [PMID 31758290]; testosterone [PMID 33359661]; urethane [PMID 28818685]; valproic acid [PMID 23527032, 29154799]; zoledronic acid [PMID 24714768].